# Ribose-5-phosphate isomerase (RKI1, UniProt Q12189)

Organism: Saccharomyces cerevisiae S288C
EC: 5.3.1.6

## Reactions catalysed
D-Ribulose 5-phosphate => D-Ribose 5-phosphate
D-Ribose 5-phosphate <=> D-Ribulose 5-phosphate